AnsR - Bacillales
Bacillales, RegPrecise 3

Biological process: Asparagine degradation
Effector: Asparagine
Regulator family: XRE
Regulator type: Transcription factor
Regulation mode: repressor (activator)
Genomes: Bacillus subtilis subsp. subtilis str. 168 (3 genes); Bacillus cereus ATCC 14579 (3 genes); Bacillus licheniformis DSM 13 (3 genes); Bacillus pumilus SAFR-032 (3 genes); Bacillus amyloliquefaciens FZB42 (3 genes)
Most common sites: TTCGCTT-(0)-TTCGCAT, ATGCGAA-(0)-AAGCGAA, TTCGCGT-(0)-AATGCGT, ACGCATT-(0)-ACGCGAA, TACGCTT-(0)-TATGCGT, ACGCATA-(0)-AAGCGTA

Regulated gene orthologs, most conserved first:
- ansR (Transcriptional regulator of asparagine degradation, Xre family): 5 of 5 genomes (BSU23590, BC3095, BLi04141, BPUM_3549, RBAM_021720)
- ansA (L-asparaginase (EC 3.5.1.1)): 5 of 5 genomes (BSU23580, BC3094, BLi04140, BPUM_3548, RBAM_021710)
- ansB (Aspartate ammonia-lyase (EC 4.3.1.1)): 5 of 5 genomes (BSU23570, BC3093, BLi04139, BPUM_3547, RBAM_021700)
